Curated chemical-gene interactions, Comparative Toxicogenomics Database
Organism: Sus scrofa

The compound results in increased expression of mRNA:
- ATF4, HSPA5 (PMID 32721431)
- BAX, CASP3 (PMID 29309768)

The compound results in increased expression of protein modified form:
- EIF2AK3, EIF2S1 (PMID 32721431)

The compound results in decreased phosphorylation of protein:
- MAPK1, MAPK3 (PMID 29309768)

The compound results in increased expression of protein:
- ATF4 (PMID 32721431)

The compound results in decreased expression of mRNA:
- BCL2 (PMID 29309768)

Effects on cell and tissue processes:
- the compound results in decreased actin cytoskeleton organization, in Ovarian Follicle, Oocytes, Cells, Cultured (PMID 29309768)
- the compound results in increased ATP metabolic process, in Granulosa Cells (PMID 32721431)
- [the compound results in increased ATP metabolic process] which results in increased abundance of Adenosine Triphosphate, in Granulosa Cells (PMID 32721431)
- the compound results in decreased blastocyst formation, in Ovarian Follicle, Oocytes, Cells, Cultured (PMID 29309768)
- the compound results in decreased calcium ion homeostasis, in Ovarian Follicle, Oocytes, Cells, Cultured (PMID 29309768)
- [the compound results in decreased calcium ion homeostasis] which results in increased abundance of Calcium, in Ovarian Follicle, Oocytes, Cells, Cultured, Intracellular Fluid (PMID 29309768)
- [the compound results in decreased calcium ion homeostasis] which results in increased abundance of Calcium, in Ovarian Follicle, Oocytes, Cells, Cultured, Mitochondria (PMID 29309768)
- the compound results in decreased embryonic cleavage, in Ovarian Follicle, Oocytes, Cells, Cultured (PMID 29309768)
- the compound results in decreased meiotic spindle organization, in Ovarian Follicle, Oocytes, Cells, Cultured (PMID 29309768)
- the compound results in increased negative regulation of cell population proliferation, in Granulosa Cells (PMID 32721431)
- the compound results in increased negative regulation of meiotic cell cycle phase transition, in Ovarian Follicle, Oocytes, Cells, Cultured (PMID 29309768)
- the compound results in increased negative regulation of oocyte maturation, in Ovarian Follicle, Oocytes, Cells, Cultured (PMID 29309768)
- the compound results in decreased polar body extrusion after meiotic divisions, in Ovarian Follicle, Oocytes, Cells, Cultured (PMID 29309768)
- the compound results in increased positive regulation of apoptotic process, in Ovarian Follicle, Oocytes, Cells, Cultured (PMID 29309768)
- the compound results in increased positive regulation of apoptotic process, in Granulosa Cells (PMID 32721431)
- the compound results in increased positive regulation of cytosolic calcium ion concentration, in Granulosa Cells (PMID 32721431)
- the compound results in increased positive regulation of mitochondrial calcium ion concentration, in Granulosa Cells (PMID 32721431)
- the compound results in decreased positive regulation of mitochondrial depolarization, in Ovarian Follicle, Oocytes, Cells, Cultured (PMID 29309768)
- the compound results in increased positive regulation of reactive oxygen species biosynthetic process, in Ovarian Follicle, Oocytes, Cells, Cultured (PMID 29309768)
- the compound results in increased positive regulation of response to endoplasmic reticulum stress, in Granulosa Cells (PMID 32721431)

Compound: artenimol (MeSH C039060)
